Homocarnosinosis
Source: PathBank, through Pathway Commons. Organism: Homo sapiens.
Genes (23): ABAT, ALDH4A1, ALDH5A1, CAD, CPS1, EARS2, GAD1, GCLC, GCLM, GFPT1, GLS2, GLUD1, GMPS, GNPNAT1, GOT2, GPT, GPT2, GSR, GSS, NADSYN1, NAGK, PPAT, QARS1
Small molecules (41): 1-pyrroline-5-carboxylic acid; 2-oxoglutaric acid; 5'-xanthylic acid; 5-O-phosphono-alpha-D-ribofuranosyl diphosphate; 5-phospho-beta-D-ribosylamine; ADP; ADP-D-ribose; ATP; Coenzyme A; L-alanine; L-aspartic acid; L-cysteine; L-gamma-glutamyl-L-cysteine; L-glutamic acid; L-glutamine; N-acetyl-D-glucosamine 6-phosphate; NAD(+); NADH; acetyl-CoA; adenosine 5'-monophosphate; alpha-D-glucosamine 6-phosphate; ammonia; carbamoyl phosphate; carbon dioxide; carbonic acid; chitin; deamido-NAD(+); diphosphate(4-); gamma-aminobutyric acid; glutathione; glutathione disulfide; glycine; guanosine 5'-monophosphate; keto-D-fructose 6-phosphate; oxaloacetic acid; phosphate(3-); phosphoric acid; pyruvic acid; succinic acid; succinic semialdehyde; water
The pairs below are inferred automatically from reactions and complexes. Any citations are for those, not for the pair itself.

Binary relations derived from the pathway's reactions:
ABAT catalyses a step that precedes the step catalysed by ALDH4A1 [PMID 454616, 2088925, 7721088, 10407778, 15304357, 15663181]; EARS2 [PMID 2925663, 7721088, 7851425, 8155713, 8269919, 8786138 and 4 more]; GAD1 [PMID 7851425, 10673368, 11238307]; GCLC, GCLM [PMID 7851425, 9675072, 11238307, 16608839]; GLUD1, PPAT; GOT2 [PMID 754189, 1973834, 3346220, 4052435, 6930651, 7721088 and 9 more]; GPT2 [PMID 7851425, 11238307, 11863375]; GPT [PMID 1931970, 7851425, 11238307].
ALDH4A1 catalyses a step that precedes the step catalysed by ABAT [PMID 454616, 2088925, 3944130, 7721088, 8621661, 9700195 and 4 more]; CPS1, GLS2, GLUD1; GOT2 [PMID 454616, 500817, 754189, 1973834, 2088925, 3346220 and 15 more]; GPT2 [PMID 3944130, 8621661, 11863375, 22516612]; GPT [PMID 1931970, 3944130, 8621661, 22516612].
CAD catalyses a step that precedes the step catalysed by ABAT [PMID 19472]; GAD1 [PMID 19472, 1924293, 2565865, 4684686, 8088791, 8619816 and 4 more]; GCLC, GCLM [PMID 19472, 4684686, 7826375, 8619816, 9675072, 10515893 and 3 more]; GOT2, PPAT; GPT2 [PMID 19472, 6469715, 10347152, 11863375]; GPT [PMID 19472, 1931970, 4684686, 6469715, 8619816, 9119391 and 2 more].
GAD1 catalyses a step that precedes the step catalysed by ABAT [PMID 7851425, 10673368].
Each of GCLC, GCLM catalyses a step that precedes the step catalysed by GSS [PMID 447639, 7646467, 7826375, 8896573, 9675072, 10369661 and 1 more]; NAGK.
GFPT1 catalyses a step that precedes the step catalysed by ABAT [PMID 11842094]; GAD1 [PMID 1460020, 1924293, 8088791, 10198162, 10673368, 11842094 and 4 more]; GCLC, GCLM [PMID 1460020, 7826375, 9675072, 10198162, 10515893, 10733484 and 4 more]; GNPNAT1 [PMID 1460020, 10198162, 11842094, 18675810, 21310273]; GOT2, PPAT; GPT2 [PMID 1460020, 10198162, 11842094, 11863375]; GPT [PMID 1460020, 1931970, 9119391, 10198162, 11842094, 11863375 and 1 more].
GLS2 catalyses a step that precedes the step catalysed by ABAT [PMID 17267261]; ALDH4A1; CPS1 [PMID 3214421, 6249820, 10620514, 11015561]; GLUD1 [PMID 429360, 3214421, 10620514, 11015561, 11903050, 12054821]; GOT2 [PMID 3214421, 4052435, 10620514, 11015561, 26902786, 31422819]; GPT2 [PMID 11863375, 17267261]; GPT [PMID 1931970, 17267261].
GLUD1 catalyses a step that precedes the step catalysed by ABAT, ALDH4A1, CPS1, GPT, GPT2; GOT2 [PMID 429360, 4052435, 11903050, 12054821, 26902786, 31422819].
GMPS catalyses a step that precedes the step catalysed by ABAT [PMID 8089153]; GAD1 [PMID 1924293, 7706277, 8088791, 8089153, 10673368, 14691540 and 3 more]; GCLC, GCLM [PMID 7706277, 7826375, 8089153, 9675072, 10515893, 10733484 and 3 more]; GOT2, PPAT; GPT2 [PMID 8089153, 11863375]; GPT [PMID 1931970, 7706277, 8089153, 9119391, 11863375, 23816837].
GNPNAT1 catalyses a step that precedes the step catalysed by NAGK.
GOT2 catalyses a step that precedes the step catalysed by ABAT [PMID 754189, 1973834, 3346220, 4052435, 6930651, 7721088 and 9 more]; ALDH4A1 [PMID 454616, 754189, 1973834, 2088925, 3346220, 6930651 and 3 more]; CAD, PPAT; EARS2 [PMID 754189, 9537447, 15779907, 17442055, 20191298, 21527544 and 1 more]; GAD1 [PMID 10673368, 17442055, 21998747]; GCLC, GCLM [PMID 9675072, 16608839, 17442055, 21998747]; GLUD1 [PMID 429360, 4052435, 11903050, 12054821, 26902786, 31422819]; GPT2 [PMID 4052435, 11863375, 17442055, 19360321, 21998747, 26902786 and 1 more]; GPT [PMID 1931970, 17442055, 21998747].
GPT catalyses a step that precedes the step catalysed by ABAT [PMID 1931970, 7851425, 11238307]; ALDH4A1, GLUD1, PPAT; EARS2 [PMID 1931970]; GAD1 [PMID 1924293, 1931970, 8088791, 10673368, 11863375]; GCLC, GCLM [PMID 1931970, 9675072, 11863375, 16608839]; GOT2 [PMID 1931970, 17442055, 21998747].
GPT2 catalyses a step that precedes the step catalysed by ABAT [PMID 7851425, 11238307, 11863375]; ALDH4A1, GLUD1, PPAT; EARS2 [PMID 11863375, 15779907, 19360321]; GAD1 [PMID 1924293, 8088791, 10673368, 11863375]; GCLC, GCLM [PMID 9675072, 11863375, 16608839]; GOT2 [PMID 4052435, 11863375, 17442055, 19360321, 21998747, 26902786 and 1 more].
NADSYN1 catalyses a step that precedes the step catalysed by ABAT [PMID 12547821]; GAD1 [PMID 1924293, 8088791, 10673368, 12547821, 14691540, 16759710 and 1 more]; GCLC, GCLM [PMID 7826375, 9675072, 10515893, 10733484, 12547821, 12663448 and 1 more]; GOT2, PPAT; GPT2 [PMID 11863375, 12547821]; GPT [PMID 1931970, 9119391, 11863375, 12547821].
PPAT catalyses a step that precedes the step catalysed by ABAT [PMID 8106516]; CAD, GFPT1, GMPS, GOT2, NADSYN1; GAD1 [PMID 762062, 1924293, 4348202, 4726295, 8088791, 8106516 and 7 more]; GCLC, GCLM [PMID 762062, 4348202, 4726295, 7826375, 8106516, 8380692 and 7 more]; GPT2 [PMID 8106516, 8380692, 9108165, 11863375]; GPT [PMID 762062, 1931970, 4348202, 4726295, 8106516, 8380692 and 4 more]; QARS1 [PMID 762062, 4348202, 4726295, 8188258, 8380692, 18388293].
Each of 1-pyrroline-5-carboxylic acid, NADH is consumed under control of ALDH4A1.
acetyl-CoA is consumed under control of GNPNAT1.
water is consumed under control of ALDH4A1, CPS1, GLS2, GLUD1, NADSYN1.
ATP is consumed under control of CPS1, NADSYN1, QARS1.
Each of glycine, L-gamma-glutamyl-L-cysteine is consumed under control of GSS.
5'-xanthylic acid is consumed under control of GMPS.
Each of N-acetyl-D-glucosamine 6-phosphate, ADP-D-ribose is consumed under control of NAGK.
NAD(+) is consumed under control of ALDH4A1, GLUD1.
alpha-D-glucosamine 6-phosphate is consumed under control of GNPNAT1 [PMID 18675810].
keto-D-fructose 6-phosphate is consumed under control of GFPT1.
L-glutamic acid is consumed under control of ABAT, ALDH4A1, GAD1, GCLC, GCLM, GLUD1, GOT2, GPT, GPT2, PPAT.
Each of ammonia, carbon dioxide is consumed under control of CPS1.
succinic semialdehyde is consumed under control of ABAT, ALDH5A1.
Each of glutathione, glutathione disulfide is consumed under control of GSR.
gamma-aminobutyric acid is consumed under control of ABAT.
L-alanine is consumed under control of GPT, GPT2 [PMID 11863375].
Each of L-aspartic acid, oxaloacetic acid is consumed under control of GOT2.
Each of 5-O-phosphono-alpha-D-ribofuranosyl diphosphate, 5-phospho-beta-D-ribosylamine is consumed under control of PPAT.
L-cysteine is consumed under control of GCLC, GCLM.
L-glutamine is consumed under control of CAD, GLS2, GMPS, NADSYN1, QARS1; GFPT1 [PMID 1460020, 10198162, 11842094]; PPAT [PMID 8106516, 8380692, 9108165].
deamido-NAD(+) is consumed under control of NADSYN1 [PMID 12547821].
carbonic acid is consumed under control of CAD.
2-oxoglutaric acid is consumed under control of ABAT, EARS2, GOT2, GPT, GPT2.
pyruvic acid is consumed under control of GPT, GPT2.
1-pyrroline-5-carboxylic acid is used to produce L-glutamic acid, NADH.
Each of acetyl-CoA, alpha-D-glucosamine 6-phosphate is used to produce Coenzyme A, N-acetyl-D-glucosamine 6-phosphate.
water is used to produce 2-oxoglutaric acid, ADP, L-glutamic acid, NAD(+), NADH, ammonia, carbamoyl phosphate, diphosphate(4-), phosphoric acid; adenosine 5'-monophosphate [PMID 8955160, 9676430].
ATP is used to produce ADP, L-glutamic acid, L-glutamine, NAD(+), adenosine 5'-monophosphate, carbamoyl phosphate, diphosphate(4-), phosphate(3-), phosphoric acid.
Each of glycine, L-gamma-glutamyl-L-cysteine, glutathione disulfide is used to produce glutathione.
5'-xanthylic acid is used to produce L-glutamic acid, adenosine 5'-monophosphate, guanosine 5'-monophosphate.
Each of N-acetyl-D-glucosamine 6-phosphate, ADP-D-ribose is used to produce ATP, chitin.
NAD(+) is used to produce 2-oxoglutaric acid, L-glutamic acid, NADH, ammonia.
keto-D-fructose 6-phosphate is used to produce L-glutamic acid, alpha-D-glucosamine 6-phosphate.
L-glutamic acid is used to produce 1-pyrroline-5-carboxylic acid, 2-oxoglutaric acid, 5-O-phosphono-alpha-D-ribofuranosyl diphosphate, ADP, ADP-D-ribose, L-alanine, L-aspartic acid, L-gamma-glutamyl-L-cysteine, L-glutamine, NAD(+), NADH, ammonia, gamma-aminobutyric acid, phosphate(3-), water.
ammonia is used to produce ADP, L-glutamine, carbamoyl phosphate, phosphate(3-), phosphoric acid.
succinic semialdehyde is used to produce 2-oxoglutaric acid, gamma-aminobutyric acid, succinic acid.
carbon dioxide is used to produce ADP, carbamoyl phosphate, phosphoric acid.
glutathione is used to produce glutathione disulfide.
gamma-aminobutyric acid is used to produce L-glutamic acid, succinic semialdehyde.
NADH is used to produce 1-pyrroline-5-carboxylic acid, NAD(+), water.
L-alanine is used to produce L-glutamic acid, pyruvic acid.
L-aspartic acid is used to produce L-glutamic acid, oxaloacetic acid.
5-O-phosphono-alpha-D-ribofuranosyl diphosphate is used to produce 5-phospho-beta-D-ribosylamine, L-glutamic acid.
L-cysteine is used to produce ADP-D-ribose, L-gamma-glutamyl-L-cysteine.
L-glutamine is used to produce 5-phospho-beta-D-ribosylamine, L-glutamic acid, NAD(+), alpha-D-glucosamine 6-phosphate, ammonia, carbamoyl phosphate, diphosphate(4-), guanosine 5'-monophosphate; adenosine 5'-monophosphate [PMID 911815, 1874447, 1998498, 2176490, 2564390, 2785919 and 25 more].
deamido-NAD(+) is used to produce L-glutamic acid, NAD(+), diphosphate(4-); adenosine 5'-monophosphate [PMID 11579996, 11946484].
carbonic acid is used to produce L-glutamic acid, carbamoyl phosphate.
oxaloacetic acid is used to produce 2-oxoglutaric acid, L-aspartic acid.
2-oxoglutaric acid is used to produce L-glutamic acid, adenosine 5'-monophosphate, oxaloacetic acid, pyruvic acid, succinic semialdehyde.
pyruvic acid is used to produce 2-oxoglutaric acid, L-alanine.
5-phospho-beta-D-ribosylamine is used to produce 5-O-phosphono-alpha-D-ribofuranosyl diphosphate, L-glutamine.
ABAT controls production of 2-oxoglutaric acid, L-glutamic acid, gamma-aminobutyric acid, succinic semialdehyde.
ALDH4A1 controls production of 1-pyrroline-5-carboxylic acid, L-glutamic acid, NAD(+), NADH, water.
ALDH5A1 controls production of succinic acid.
CAD controls production of L-glutamic acid, carbamoyl phosphate.
CPS1 controls production of ADP, carbamoyl phosphate, phosphoric acid.
EARS2 controls production of adenosine 5'-monophosphate.
GAD1 controls production of gamma-aminobutyric acid [PMID 9634146, 11875278, 12376704, 15368530, 15571623].
Each of GCLC, GCLM controls production of ADP-D-ribose, L-gamma-glutamyl-L-cysteine.
GFPT1 controls production of alpha-D-glucosamine 6-phosphate [PMID 1460020, 10198162, 21310273]; L-glutamic acid.
GLS2 controls production of L-glutamic acid; ammonia [PMID 17267261].
GLUD1 controls production of 2-oxoglutaric acid, NADH, ammonia.
GMPS controls production of L-glutamic acid, guanosine 5'-monophosphate; adenosine 5'-monophosphate [PMID 4073493].
GNPNAT1 controls production of Coenzyme A, N-acetyl-D-glucosamine 6-phosphate.
GOT2 controls production of 2-oxoglutaric acid, L-aspartic acid, L-glutamic acid, oxaloacetic acid.
Each of GPT, GPT2 controls production of 2-oxoglutaric acid, L-glutamic acid, pyruvic acid; L-alanine [PMID 11863375].
GSR controls production of glutathione [PMID 18638483]; glutathione disulfide.
GSS controls production of glutathione [PMID 18487201].
NADSYN1 controls production of L-glutamic acid, NAD(+), adenosine 5'-monophosphate, diphosphate(4-).
NAGK controls production of ATP, chitin.
PPAT controls production of 5-O-phosphono-alpha-D-ribofuranosyl diphosphate, 5-phospho-beta-D-ribosylamine, L-glutamic acid, L-glutamine.
QARS1 controls production of adenosine 5'-monophosphate, diphosphate(4-).
1-pyrroline-5-carboxylic acid reacts with NAD(+), water.
acetyl-CoA reacts with alpha-D-glucosamine 6-phosphate.
water reacts with ATP, L-glutamic acid, L-glutamine, NAD(+), ammonia, deamido-NAD(+); carbon dioxide [PMID 7011879, 7574487, 7672338, 10677517, 10938543, 11101628 and 10 more].
ATP reacts with L-glutamic acid, L-glutamine, ammonia, carbon dioxide, deamido-NAD(+).
glycine reacts with L-gamma-glutamyl-L-cysteine.
Each of 5'-xanthylic acid, keto-D-fructose 6-phosphate, 5-O-phosphono-alpha-D-ribofuranosyl diphosphate reacts with L-glutamine.
N-acetyl-D-glucosamine 6-phosphate reacts with ADP-D-ribose.
NAD(+) reacts with L-glutamic acid.
L-glutamic acid reacts with 5-phospho-beta-D-ribosylamine, L-cysteine, NADH, ammonia, diphosphate(4-), oxaloacetic acid, pyruvic acid, succinic semialdehyde.
ammonia reacts with carbon dioxide.
Each of gamma-aminobutyric acid, L-alanine, L-aspartic acid reacts with 2-oxoglutaric acid.
L-glutamine reacts with carbonic acid, deamido-NAD(+).
diphosphate(4-) reacts with 5-phospho-beta-D-ribosylamine.
Found in complexes with one another: GCLC, GCLM [PMID 9675072, 9841880, 14681455, 21657237].